A glycan

[Properties]
Composition: (Fuc3NAc)1 (LRha)4 (*)2

Name of this glycan: (Fuc3NAc)1 (LRha)4 (*)2
KEGG glycan G11248

[Cross-references]
GlyTouCan: G22606ED
JCGGDB: JCGG-STR018123

[References]
Zdorovenko EL et al. Structure of the O polysaccharides and serological classification of Pseudomonas syringae pv. porri from genomospecies 4. Eur J Biochem 270:20-7 (2003) PMID:12492471
